Amino-acid degradation in Azospirillum brasilense

Class: Amino-acid degradation

Member: Alpha-ketoglutaric semialdehyde dehydrogenase 3, gene LhpG, UniProt Q08IB7, EC 1.2.1.26
  2,5-dioxopentanoate + NADP(+) + H2O = 2-oxoglutarate + NADPH + 2 H(+) [RHEA:11296] PMID:17202142
  2,5-dioxopentanoate + NAD(+) + H2O = 2-oxoglutarate + NADH + 2 H(+) [RHEA:47152] PMID:17202142
  Evidence for the pathway: curator inference (PMID:17202142)
Member: Trans-3-hydroxy-L-proline dehydratase, gene lhpH, UniProt V5YXI5, EC 4.2.1.77
  trans-3-hydroxy-L-proline = 1-pyrroline-2-carboxylate + H2O [RHEA:10320] PMID:24649405
  Function: Catalyzes the dehydration of trans-3-hydroxy-L-proline (t3LHyp) to Delta(1)-pyrroline-2-carboxylate (Pyr2C). Together with LhpI, is involved in a t3LHyp degradation pathway to L-proline, which allows A.brasilense to grow on t3LHyp as a sole carbon source.
  Evidence for the pathway: experimental (PMID:24649405)
Member: Delta(1)-pyrroline-2-carboxylate/Delta(1)-piperideine-2-carboxylate reductase, gene lhpI, UniProt V5YW53, EC 1.5.1.1
  L-pipecolate + NAD(+) = Delta(1)-piperideine-2-carboxylate + NADH + H(+) [RHEA:30807] PMID:24649405
  L-pipecolate + NADP(+) = Delta(1)-piperideine-2-carboxylate + NADPH + H(+) [RHEA:12524] PMID:24649405
  L-proline + NAD(+) = 1-pyrroline-2-carboxylate + NADH + H(+) [RHEA:20321] PMID:24649405
  L-proline + NADP(+) = 1-pyrroline-2-carboxylate + NADPH + H(+) [RHEA:20317] PMID:24649405
  Evidence for the pathway: experimental (PMID:24649405)
